Caption: (A) Shown above are the structures of aminocoumarin antibiotics clorobiocin and coumermycin A1. (B) Novobiocin biosynthetic pathway is shown.
Paper: Mass spectrometric characterization of a three-enzyme tandem reaction for assembly and modification of the novobiocin skeleton. Na Pi, et al. Proc Natl Acad Sci U S A. 2004 Jul 6;101(27):10036-10041. PMC454160, F1
Pathway figure: Shown above are the structures of aminocoumarin antibiotics clorobiocin and coumermycin A1
